EC 3.5.1.124: protein deglycase (BRENDA)
Reaction: an N6-(1-hydroxy-2-oxopropyl)-[protein]-L-lysine + H2O = a [protein]-L-lysine + (R)-lactate
Class: Hydrolases > Acting on carbon-nitrogen bonds, other than peptide bonds > In linear amides
Synonyms: deglycase, DJ-1, DJ-1 protein, glutathione-independent glyoxalase, glutathione-independent glyoxalases, also called glyoxalases, glyoxalase, glyoxylase III, hchA, Hsp31, III, Maillard deglycase, More, PARK7, Parkinsonism-associated protein, Parkinsonism-associated protein DJ-1, PfpI, yajL, yhbO
BRENDA pathways: methylglyoxal degradation

Mihoub, M.; Abdallah, J.; Gontero, B.; Dairou, J.; Richarme, G. The DJ-1 superfamily member Hsp31 repairs proteins from glycation by methylglyoxal and glyoxal (2015), Biochem. Biophys. Res. Commun., 463, 1305-1310.
Organisms: Escherichia coli
Protein: hchA (P31658)
Natural substrates and products: an S-(1-hydroxy-2-oxopropyl)-[protein]-L-arginine + H2O -> a [protein]-L-arginine + (R)-lactate; an S-(1-hydroxy-2-oxopropyl)-[protein]-L-cysteine + H2O -> a [protein]-L-cysteine + (R)-lactate; an S-(1-hydroxy-2-oxopropyl)-[protein]-L-lysine + H2O -> a [protein]-L-lysine + (R)-lactate
Substrates and products: an S-(1-hydroxy-2-oxopropyl)-[aspartate aminotransferase]-L-arginine + H2O -> a [aspartate aminotransferase]-L-arginine + (R)-lactate; an S-(1-hydroxy-2-oxopropyl)-[aspartate aminotransferase]-L-lysine + H2O -> a [aspartate aminotransferase]-L-lysine + (R)-lactate; an S-(1-hydroxy-2-oxopropyl)-[bovine serum albumin]-L-lysine + H2O -> a [bovine serum albumin]-L-lysine + (R)-lactate; an S-(1-hydroxy-2-oxopropyl)-[fructose-1,6-biphosphate aldolase]-L-arginine + H2O -> a [fructose-1,6-biphosphate aldolase]-L-arginine + (R)-lactate; an S-(1-hydroxy-2-oxopropyl)-[fructose-1,6-biphosphate aldolase]-L-lysine + H2O -> a [fructose-1,6-biphosphate aldolase]-L-lysine + (R)-lactate; the enzyme DJ-1 also shows glyoxalase III activity, cf. EC 4.2.1.130, which is representative of its deglycase activity; S-(1-hydroxy-2-oxopropyl)-N-acetyl-L-cysteine + H2O -> N-acetyl-L-cysteine + (R)-lactate
Function: evolution (Hsp31 is a member of the PfpI/Hsp31/DJ-1 superfamily whose members possess a conserved exposed cysteine involved in environmental stress resistance); malfunction (bacterial extracts from a hchA mutant display increased glycation levels and the apparent glyoxylase activity of Hsp31 reflects its deglycase activity); physiological function (Hsp31 is reported to function as a chaperone, an aminopeptidase, and a glutathione-independent glyoxylase. Enzyme Hsp31 repairs proteins from glycation by methylglyoxal and glyoxal, it repairs glycated serum albumin, glyceraldehyde-3-phosphate dehydrogenase, fructose biphosphate aldolase, and aspartate aminotransferase. Since glycation with methylglyoxal and glyoxal inactivates the enzymes partially or completely, the protein deglycase HSp31 functionally protects the enzymes. To execute its deglycase activity, Hsp31 recruits its previously reported functions: 1. chaperone activity to interact with nonnative glycated proteins and gain access to partially buried glycated sites, 2. glyoxalase 1 activity to interact with glycated substrates and convert hemithioacetals into thioesters, and aminocarbinols into amides, 3. reactive cysteine 185 to attack carbonyl groups of thioesters and amides, 4. glyoxalase 2 activity to cut thioesters for cysteine deglycation, and 5. amidase/peptidase activity to cut amide bonds for lysine/arginine deglycation. The requirement of these apparently disparate functions of Hsp31 for deglycation strongly suggests that deglycation is its primary function)
pH optimum: 7 (assay at)
Temperature optimum: 22 °C (assay at)
Cloning: gene hchA
Names used: glutathione-independent glyoxalase; glyoxalase; hchA; Hsp31

Abdallah, J.; Mihoub, M.; Gautier, V.; Richarme, G. The DJ-1 superfamily members YhbO and YajL from Escherichia coli repair proteins from glycation by methylglyoxal and glyoxal (2016), Biochem. Biophys. Res. Commun., 470, 282-286.
Organisms: Escherichia coli
Protein: yhbO (P45470), yajL (Q46948) (yhbO (P45470): MG1655; yajL (Q46948): MG1655)
Reaction and mechanism: an N6-(1-hydroxy-2-oxopropyl)-[protein]-L-lysine + H2O = a [protein]-L-lysine + lactate (reaction mechanism via spontaneous aminocarbinol formation, H migration catalyzed by deglycase, and amidolysis by deglycase. The mechnaism is similar for L-cysteine and L-arginine deglycation)
Natural substrates and products: an S-(1-hydroxy-2-oxopropyl)-[protein]-L-arginine + H2O -> a [protein]-L-arginine + (R)-lactate; an S-(1-hydroxy-2-oxopropyl)-[protein]-L-cysteine + H2O -> a [protein]-L-cysteine + (R)-lactate; an S-(1-hydroxy-2-oxopropyl)-[protein]-L-lysine + H2O -> a [protein]-L-lysine + (R)-lactate
Substrates and products: an S-(1-hydroxy-2-oxopropyl)-[bovine serum albumin]-L-amino acid + H2O -> a [bovine serum albumin]-L-amino acid + (R)-lactate; an S-(1-hydroxy-2-oxopropyl)-[fructose-1,6-biphosphate aldolase]-L-arginine + H2O -> a [fructose-1,6-biphosphate aldolase]-L-arginine + (R)-lactate (fructose-1,6-biphosphate aldolase activity only decreases to 99%, 86% or 97%, respectively, of its initial activity, suggesting that YajL efficiently deglycates FBP as glycation occurs); an S-(1-hydroxy-2-oxopropyl)-[fructose-1,6-biphosphate aldolase]-L-arginine + H2O -> a [fructose-1,6-biphosphate aldolase]-L-arginine + (R)-lactate (fructose-1,6-biphosphate aldolase activity only decreases to 99%, 86% or 97%, respectively, of its initial activity, suggesting that YhbO efficiently deglycates FBP as glycation occurs); an S-(1-hydroxy-2-oxopropyl)-[fructose-1,6-biphosphate aldolase]-L-lysine + H2O -> a [fructose-1,6-biphosphate aldolase]-L-lysine + (R)-lactate (fructose-1,6-biphosphate aldolase activity only decreases to 99%, 86% or 97%, respectively, of its initial activity, suggesting that YajL efficiently deglycates FBP as glycation occurs); an S-(1-hydroxy-2-oxopropyl)-[fructose-1,6-biphosphate aldolase]-L-lysine + H2O -> a [fructose-1,6-biphosphate aldolase]-L-lysine + (R)-lactate (fructose-1,6-biphosphate aldolase activity only decreases to 99%, 86% or 97%, respectively, of its initial activity, suggesting that YhbO efficiently deglycates FBP as glycation occurs); an S-(1-hydroxy-2-oxopropyl)-[glyceraldehyde-3-phosphate dehydrogenase]-L-cysteine + H2O -> a [glyceraldehyde-3-phosphate dehydrogenase]-L-cysteine + (R)-lactate (glyceraldehyde-3-phosphate dehydrogenase activity decreases to 40% in absence of a deglycase, while in the presence of YajL, glyceraldehyde-3-phosphate dehydrogenase remains 100% active, suggesting that YajL deglycates GAPDH as glycation occurs); an S-(1-hydroxy-2-oxopropyl)-[glyceraldehyde-3-phosphate dehydrogenase]-L-cysteine + H2O -> a [glyceraldehyde-3-phosphate dehydrogenase]-L-cysteine + (R)-lactate (glyceraldehyde-3-phosphate dehydrogenase activity decreases to 40% in absence of a deglycase, while in the presence of YhbO, glyceraldehyde-3-phosphate dehydrogenase decreases only to 80% of its initial activity, suggesting that YhbO deglycates GAPDH as glycation occurs); the enzyme also shows GSH-independent activity of glyoxylase III, EC 4.2.1.130. The apparent glyoxalase activity of YhbO, EC 4.2.1.130, reflects its deglycase activity
Function: evolution (enzyme YajL belongs to the PfpI/Hsp31/DJ-1 superfamily); evolution (enzyme YhbO belongs to the PfpI/Hsp31/DJ-1 superfamily); malfunction (bacterial extracts from deglycase mutants display increased glycation levels, whereas deglycase overexpression decreases protein glycation. yajL mutants display decreased viability in methylglyoxal- or glucose-containing media); malfunction (bacterial extracts from deglycase mutants display increased glycation levels, whereas deglycase overexpression decreases protein glycation. yhbO mutants display decreased viability in methylglyoxal- or glucose-containing media); physiological function (the enzyme is involved in protection against environmental stresses, it protect scells against protein glycation. It repairs glyoxal- and methylglyoxal-glycated proteins. YajL repairs glycated serum albumin, collagen, glyceraldehyde-3-phosphate dehydrogenase, and fructose biphosphate aldolase); physiological function (the enzyme is involved in protection against environmental stresses, it protects cells against protein glycation. It repairs glyoxal- and methylglyoxal-glycated proteins. YhbO repairs glycated serum albumin, collagen, glyceraldehyde-3-phosphate dehydrogenase, and fructose biphosphate aldolase. Overexpression of YhbO (from the pBAD-yhbO plasmid) in a wild-type strain overexpressing the YeaG kinase (from pET-21ayeaG) decreases protein aggregation from 7% to 2%, and decreases protein glycation by approximately 60%)
Variants: construction of yhbO/yajL and yhbO/yajL/hchA mutants displaying high amounts of glycated proteins
pH optimum: 7 (assay at)
Temperature optimum: 22 °C (assay at)
Names used: deglycase; cf. EC 4.2.1.130; yajL; yhbO

Richarme, G.; Marguet, E.; Forterre, P.; Ishino, S.; Ishino, Y. DJ-1 family Maillard deglycases prevent acrylamide formation (2016), Biochem. Biophys. Res. Commun., 478, 1111-1116.
Organisms: Escherichia coli, Homo sapiens, Pyrococcus furiosus
Protein: yhbO (P45470) [Escherichia coli]; PARK7 (Q99497) [Homo sapiens]; pfpI (Q51732) [Pyrococcus furiosus]
Substrates and products: an S-(1-hydroxy-2-oxopropyl)-[protein]-L-arginine + H2O -> a [protein]-L-arginine + (R)-lactate [Pyrococcus furiosus, Homo sapiens, Escherichia coli]; an S-(1-hydroxy-2-oxopropyl)-[protein]-L-cysteine + H2O -> a [protein]-L-cysteine + (R)-lactate [Pyrococcus furiosus, Homo sapiens, Escherichia coli]; an S-(1-hydroxy-2-oxopropyl)-[protein]-L-lysine + H2O -> a [protein]-L-lysine + (R)-lactate [Pyrococcus furiosus, Homo sapiens, Escherichia coli]
Function: evolution (the enzyme PfpI belongs to the PfpI/Hsp31/DJ-1 superfamily) [Pyrococcus furiosus]; physiological function (the enzyme prevents acrylamide formation in vivo, acrylamide formation in the glyoxal/asparagine mixture is reduced by 72% by PfpI) [Pyrococcus furiosus]; physiological function (the enzyme prevents acrylamide formation in vivo, acrylamide formation in the glyoxal/asparagine mixture is reduced by 78% by YhbO) [Escherichia coli]; physiological function (the enzyme prevents acrylamide formation in vivo, acrylamide formation in the glyoxal/asparagine mixture is reduced by 98% by DJ-1) [Homo sapiens]
pH optimum: 7 (assay at) [Pyrococcus furiosus, Homo sapiens, Escherichia coli]
Temperature optimum: 55 °C (assay at) [Homo sapiens]; 70 °C (assay at) [Escherichia coli]; 70 °C (assay at, deglycase activity) [Pyrococcus furiosus]
Temperature range: 55-95 °C (enzyme activity is reduced by 72% for YhbO 70°C, YhbO is inactive at 95°C) [Escherichia coli]; 55-95 °C (enzyme activity is reduced by 74% for DJ-1 at 70°C, DJ-1 is inactive at 95°C) [Homo sapiens]
Names used: deglycase [Pyrococcus furiosus, Homo sapiens, Escherichia coli]; DJ-1 [Homo sapiens]; Maillard deglycase [Pyrococcus furiosus, Homo sapiens, Escherichia coli]; PARK7 [Homo sapiens]; PfpI [Pyrococcus furiosus]; yhbO [Escherichia coli]

Richarme, G.; Mihoub, M.; Dairou, J.; Bui, L.C.; Leger, T.; Lamouri, A. Parkinsonism-associated protein DJ-1/Park7 is a major protein deglycase that repairs methylglyoxal- and glyoxal-glycated cysteine, arginine, and lysine residues (2015), J. Biol. Chem., 290, 1885-1897.
Organisms: Homo sapiens
Protein: PARK7 (Q99497)
Natural substrates and products: an S-(1-hydroxy-2-oxopropyl)-[protein]-L-arginine + H2O -> a [protein]-L-arginine + (R)-lactate; an S-(1-hydroxy-2-oxopropyl)-[protein]-L-cysteine + H2O -> a [protein]-L-cysteine + (R)-lactate; an S-(1-hydroxy-2-oxopropyl)-[protein]-L-lysine + H2O -> a [protein]-L-lysine + (R)-lactate; glyoxalase activity of DJ-1 reflects its deglycase activity
Substrates and products: an S-(1-hydroxy-2-oxopropyl)-[aspartate aminotransferase]-L-lysine + H2O -> a [aspartate aminotransferase]-L-lysine + (R)-lactate; an S-(1-hydroxy-2-oxopropyl)-[fructose-1,6-biphosphate aldolase]-L-arginine + H2O -> a [fructose-1,6-biphosphate aldolase]-L-arginine + (R)-lactate; an S-(1-hydroxy-2-oxopropyl)-[fructose-1,6-biphosphate aldolase]-L-lysine + H2O -> a [fructose-1,6-biphosphate aldolase]-L-lysine + (R)-lactate; an S-(1-hydroxy-2-oxopropyl)-[protein]-N-acetyl-L-arginine + H2O -> a [protein]-L-arginine + (R)-lactate; an S-(1-hydroxy-2-oxopropyl)-[protein]-N-acetyl-L-cysteine + H2O -> a [protein]-L-cysteine + (R)-lactate; an S-(1-hydroxy-2-oxopropyl)-[protein]-N-acetyl-L-lysine + H2O -> a [protein]-L-lysine + (R)-lactate; DJ-1, by displacing the imidazolidine-aminocarbinol equilibrium, allows indirect degradation of imidazolidine intermediates before they convert into irreversible advanced glycation end products, such as N-(5-hydro-5-methyl-4-imidazolon-2-yl)ornithine (MG-H1). In contrast with its ability to prevent Schiff base formation, DJ-1 does not degrade Schiff bases, DJ-1 is unable to deglycate Schiff bases. The enzyme DJ-1 prevents glycation of Arg22, Lys28, Lys42, Arg43, Lys111, Cys202, Lys208, Lys230, Lys243, Arg259, Cys290, Lys318, Lys330, Arg331, Cys339, and Lys342 in rabbit muscle fructose-1,6-biphosphate aldolase. Residues Lys42, Arg43, and Lys230 are located in the active site, with Lys42 and Arg43 being involved in substrate binding (mutation of Arg43 results in 14fold decrease in activity) and Lys230 forming a Schiff base with the substrate (mutation of Lys230 results in complete loss of activity); N6-(1-hydroxy-2-oxopropyl)-N2-acetyl-L-lysine + H2O -> N-acetyl-L-lysine + (R)-lactate; Nomega-(1-hydroxy-2-oxopropyl)-Nalpha-acetyl-L-arginine + H2O -> Nalpha-acetyl-L-arginine + (R)-lactate; S-(1-hydroxy-2-oxopropyl)-N-acetyl-L-cysteine + H2O -> N-acetyl-L-cysteine + (R)-lactate; S-(1-hydroxy-2-oxopropyl)-[bovine serum albumin]-N-acetyl-L-cysteine + H2O -> [bovine serum albumin]-L-cysteine + (R)-lactate
KM: biphasic kinetics for aminocarbinol degradation, overview; 0.32 mM for S-(1-hydroxy-2-oxopropyl)-N-acetyl-L-cysteine (pH 7.0, 22°C); 0.35 mM for N6-(1-hydroxy-2-oxopropyl)-N2-acetyl-L-lysine (pH 7.0, 22°C); 0.44 mM for Nomega-(1-hydroxy-2-oxopropyl)-Nalpha-acetyl-L-arginine (pH 7.0, 22°C)
kcat: 0.27 s-1 for Nomega-(1-hydroxy-2-oxopropyl)-Nalpha-acetyl-L-arginine (pH 7.0, 22°C); 0.28 s-1 for N6-(1-hydroxy-2-oxopropyl)-N2-acetyl-L-lysine (pH 7.0, 22°C); 0.42 s-1 for S-(1-hydroxy-2-oxopropyl)-N-acetyl-L-cysteine (pH 7.0, 22°C)
Function: physiological function (protein glycation is a nonenzymatic covalent reaction between proteins and carbonyl groups resulting in protein denaturation. Enzyme DJ-1 is a protein deglycase that repairs proteins from glycation by glyoxals, which constitutes most glycation damage. DJ-1-associated Parkinsonism results from excessive protein glycation and DJ-1 is a major antiglycation and anti-aging protein. Residue Cys106 is the nucleophile crucial for the deglycase activity of DJ-1. The enzyme DJ-1 prevents glycation of Arg22, Lys28, Lys42, Arg43, Lys111, Cys202, Lys208, Lys230, Lys243, Arg259, Cys290, Lys318, Lys330, Arg331, Cys339, and Lys342 in rabbit muscle fructose-1,6-biphosphate aldolase. Residues Lys42, Arg43, and Lys230 are located in the active site, with Lys42 and Arg43 being involved in substrate binding (mutation of Arg43 results in 14fold decrease in activity) and Lys230 forming a Schiff base with the substrate (mutation of Lys230 results in complete loss of activity). Aspartate aminotransferase activity is decreased by 20-90% by 1-5 mM methylglyoxal at 37°C, addition of 0.002 mM DJ-1, 30 min after the addition of methylglyoxal, rapidly restores (in 2 min) up to 90-100% of aspartate aminotransferase activity following 1-2 mM methylglyoxal stress and up to 60% after 5 mM methylglyoxal stress. DJ-1 affords full protection against glycation by 2 mM methylglyoxal)
Variants: C106S (site-directed mutagenesis, inactive mutant); C46S (site-directed mutagenesis, the mutant shows activity similar to the wild-type enzyme); C53S (site-directed mutagenesis, the mutant shows activity similar to the wild-type enzyme)
pH optimum: 7 (assay at)
Temperature optimum: 22 °C (assay at)
Names used: DJ-1; PARK7; Parkinsonism-associated protein

Pfaff, D.H.; Fleming, T.; Nawroth, P.; Teleman, A.A. Evidence against a role for the Parkinsonism-associated protein DJ-1 in methylglyoxal detoxification (2017), J. Biol. Chem., 292, 685-690.
Organisms: Drosophila melanogaster
Substrates and products: neither His-tagged hDJ-1, nor untagged hDJ-1 show any deglycase activity in vitro, cysteine deglycase activity of enzyme DJ-1 is due to a buffer artifact, which can be attributed to TRIS buffer
Function: malfunction (methylglyoxal causes formation of advanced glycation end-products on proteins, one of which is Nepsilon-carboxymethyllysine (CEL), which can be detected by immunoblotting whole cell lysates. Control S2 cells show little to no increase in CEL adducts when treated with 1 mM methylglyoxal. They are capable of efficiently detoxifying methylglyoxal. Knockdown of glyoxalase Glo1 causes a detectable impairment of methylglyoxal detoxification activity in vivo, since CEL adducts are clearly increased upon treatment with 1 mM methylglyoxal. In contrast, DJ-1 knockdown causes no detectable increase in CEL adducts compared with control cells, and combined knockdown of DJ-1beta and Glo1 shows no additional phenotype compared with Glo1 knockdown alone); physiological function (using both DJ-1 knockdown in Drosophila cells in culture, and DJ-1beta knock-out flies, no contribution of DJ-1 to survival to methylglyoxal challenge or to accumulation of methylglyoxal protein adducts can be detected)
Source tissue: S2 cell
Variants: construction of DJ-1 knockdown in Drosophila cells in culture, and DJ-1beta knock-out flies. DJ-1beta knockdown does not affect the response of S2 cells to methylglyoxal challenge
Names used: deglycase; DJ-1

Mihoub, M.; Abdallah, J.; Richarme, G. Protein repair from glycation by glyoxals by the DJ-1 family Maillard deglycases (2017), Adv. Exp. Med. Biol., 1037, 133-147 .
Organisms: Homo sapiens
Protein: PARK7 (Q99497)
Function: physiological function (by degrading Maillard adducts formed between carbonyls and thiols or amino groups, the DJ-1 family Maillard deglycases prevent the formation of the advanced glycation end products (AGEs) that arise from Maillard adducts after dehydrations, oxidations and rearrangements. Since glycation is involved in ageing, cancer, atherosclerosis and cataracts, as well as post-diabetic, neurovegetatives and renal and autoimmune diseases, the DJ-1 deglycases are likely to play an important role in preventing these diseases. These deglycases, especially those from thermophilic organisms, may also be used to prevent the formation of dietary AGEs during food processing, sterilization and storage. They prevent acrylamide formation in food, likely by degrading the asparagine/glyoxal Maillard adducts responsible for its formation. Since Maillard adducts are the substrates of the DJ-1 family deglycases)
Application: diagnostics (secreted DJ-1 levels in serum and DJ-1-binding compounds will be a diagnostic biomarker and therapeutic drug for neurodegenerative diseases); drug development (secreted DJ-1 levels in serum and DJ-1-binding compounds will be a diagnostic biomarker and therapeutic drug for neurodegenerative diseases)
Names used: DJ-1 deglycase; Maillard deglycase

Sharma, N.; Rao, S.P.; Kalivendi, S.V. The deglycase activity of DJ-1 mitigates alpha-synuclein glycation and aggregation in dopaminergic cells Role of oxidative stress mediated downregulation of DJ-1 in Parkinsons disease (2019), Free Radic. Biol. Med., 135, 28-37 .
Organisms: Homo sapiens
Protein: PARK7 (Q99497) (cf. EC 4.2.1.130)
Substrates and products: N6-(1-hydroxy-2-oxopropyl)-[alpha-synuclein]-L-lysine + H2O -> [alpha-synuclein]-L-lysine + lactate
Function: malfunction (reduced DJ-1 activity due to mutations or oxidative stress may lead to the accumulation of glycated alpha-synuclein and its aggregates); physiological function (the deglycase activity of DJ-1 mitigates alpha-synuclein glycation and aggregation in dopaminergic cells)
Temperature optimum: 30 °C (assay at)
Cloning: DJ-1 gene is subcloned from pLenti6-DJ-1-V5-WT plasmid into the pRetroX-Tight-Puro Advanced vector. The confirmed clone is transfected into HEK-293 cells
Names used: DJ-1

Das, S.; Roy Chowdhury, S.; Dey, S.; Sen, U. Structural and biochemical studies on Vibrio cholerae Hsp31 reveals a novel dimeric form and glutathione-independent glyoxalase activity (2017), PLoS ONE, 12, e0172629 .
Organisms: Vibrio cholerae, Vibrio cholerae O395
Protein: A0A0H3AFW5 [Vibrio cholerae, Vibrio cholerae O395]
Natural substrates and products: methylglyoxal + H2O -> (R)-lactate [Vibrio cholerae, Vibrio cholerae O395]
Substrates and products: methylglyoxal + H2O -> (R)-lactate (the enzyme also shows aminopeptidase activity and protease activity) [Vibrio cholerae, Vibrio cholerae O395]
KM: 0.25084 mM for methylglyoxal (pH 7.5, 37°C) [Vibrio cholerae]
kcat: 0.663 s-1 for methylglyoxal (pH 7.5, 37°C) [Vibrio cholerae]
kcat/KM: 2.64 mM-1 s-1 for methylglyoxal (pH 7.5, 37°C) [Vibrio cholerae]
Expression: up-regulated (stress-inducible enzyme) [Vibrio cholerae]
Variants: C188A (immeasurable glyoxalase activity) [Vibrio cholerae]; E79A (immeasurable glyoxalase activity) [Vibrio cholerae]; H158A (reduced amidopeptidase activity, glyoxalase activity is 53% compared to wild-type enzyme) [Vibrio cholerae]; H189A (immeasurable glyoxalase activity) [Vibrio cholerae]; H76A (immeasurable glyoxalase activity) [Vibrio cholerae]; Y224A (immeasurable glyoxalase activity) [Vibrio cholerae]; Y224A (reduced amidopeptidase activity) [Vibrio cholerae]
Subunits: dimer (VcHsp31 acquires two (type-I and type-II) dimeric forms. Type-I dimer is similar to EcHsp31 where two VcHsp31 monomers associate in eclipsed manner through several intersubunit hydrogen bonds involving their P-domains. Type-II dimer is a dimeric organization, where some of the intersubunit hydrogen bonds are abrogated and each monomer swings out in the opposite directions centering at their P-domains, like twisting of wet cloth. Normal mode analysis (NMA) of type-I dimer shows similar movement of the individual monomers. Upon swinging, a dimeric surface of 400 A2, mostly hydrophobic in nature, is uncovered which might bind partially unfolded protein substrates. It is proposed that, in solution, VcHsp31 remains as an equilibrium mixture of both the dimers. With increase in temperature, transformation to type-II form having more exposed hydrophobic surface, occurs progressively accounting for the temperature dependent increase of chaperone activity of VcHsp31) [Vibrio cholerae]
pH optimum: 7.5 (assay at) [Vibrio cholerae]
Temperature optimum: 37 °C (assay at) [Vibrio cholerae]
Crystal structure: crystals of VcHsp31 and its mutants are grown by hanging drop vapor diffusion method at different temperatures, from 18°C-25°C [Vibrio cholerae]
Cloning: cloned in pET28a+ vector, overexpressed in Escherichia coli BL21 (DE3) cells as N-terminus 6×His tagged fusion protein [Vibrio cholerae]
Names used: glutathione-independent glyoxalase [Vibrio cholerae]; Hsp31 [Vibrio cholerae]